1,6-anhydro-N-acetylmuramate degradation in Thermosynechococcus vestitus (strain NIES-2133 / IAM M-273 / BP-1)

Class: Amino-sugar metabolism

Member: Anhydro-N-acetylmuramic acid kinase, gene anmK (tll2396), UniProt Q8DGC2, EC 2.7.1.170
  1,6-anhydro-N-acetyl-beta-muramate + ATP + H2O = N-acetyl-D-muramate 6-phosphate + ADP + H(+) [RHEA:24952]
  Evidence for the pathway: by sequence model
